Automatic matches of the figure's words to Homo sapiens gene names (unchecked): PHGDH, PSAT1, PSPH, SHMT1, SHMT2

Caption: Metabolic Reprogramming in GBM and Therapeutic Targeting of the Ser/Gly Biosynthetic Pathway. Driven by the Warburg effect, GBM cells exhibit profound metabolic plasticity characterized by accelerated aerobic glycolysis (enzymatic steps are indicated in black arrows and pathways intermediates in orange boxes) A major biosynthetic branch of this glycolytic flux involves the diversion of 3-phosphoglycerate (3-PG) into the de novo serine synthesis pathway (enzymes are represented in dark pink circles, and metabolic intermediates are enclosed in light pink boxes). This process is initiated by phosphoglycerate dehydrogenase (PHGDH), which oxidizes 3-PG to 3-phosphohydroxypyruvate (3-PHP) with the concomitant reduction of NAD+ to NADH. Subsequently, phosphoserine aminotransferase 1 (PSAT1) catalyzes the transamination of 3-PHP, utilizing glutamate as an amino donor to yield 3-phosphoserine (3-PS) and α-ketoglutarate (α-KG), which subsequently enters the Tricarboxylic Acid Cycle (TCA cycle) (red box). The pathway culminates with the dephosphorylation of 3-PS by phosphoserine phosphatase (PSPH), the rate-limiting step, to produce serine. Intracellular serine is partitioned between the cytosol and mitochondria (represented by the pink dotted line), where cytosolic SHMT1 and mitochondrial SHMT2 (enzymes are enclosed in dark pink circles) mediate the reversible interconversion of serine and glycine. This enzymatic axis supplies hydroxymethyl groups, which are essential to sustain one-carbon (1C) metabolic flux, (represented in yellow) which provides fundamental precursors for de novo purine and thymidylate (dTMP) synthesis, supports mitochondrial redox homeostasis by regenerating NADH and NADPH, and sustains S-adenosylmethionine (SAM) production. Glycine further supports the 1C pool and acts as a fundamental precursor for porphyrin, glutathione (GSH), and purine synthesis. Notably, serine acts as an allosteric activator of Pyruvate Kinase M2 (PKM2), sustaining the aerobic glycolytic flux through the production of pyruvate (indicated by the pink arrow). Depending on the cell metabolic needs, pyruvate can be either reduced to lactate or diverted towards the TCA cycle. In GBM, the significant upregulation of the ser/gly metabolic pathways has been exploited as a potential therapeutic target. As illustrated, Sanchez et al. tested Sertraline and Chloroquine joint activity. Sertraline (red) is a common antidepressant and acts as a dual SHMT1/2 inhibitor, effectively impairing ser/gly conversion and consequently disrupting biosynthetic and redox functions across both the cytosolic and mitochondrial compartments. When combined with Chloroquine (orange), which compromises mitochondrial structural integrity, a synergistic reduction in cell survival is observed. Furthermore, Liu et al. exploited PHGDH upregulation in GBM and GSCs, targeting the enzyme through a combination of pharmacological inhibition, using NCT-503 (green), and genetic ablation techniques (blue), effectively impairing serine biosynthetic flux
Paper: Gut Dysbiosis Serine–Glycine Metabolism and Glioblastoma: Exploring Therapeutic Opportunities. Micol Mangano, et al. Cancers (Basel). 2026 Jun;18(11). PMC13255806, F3
Pathway figure: Metabolic Reprogramming in GBM and Therapeutic Targeting of the Ser/Gly Biosynthetic Pathway
